HMO1 (SGD:S000002581)
GO-CAM causal activity model. Organism: Saccharomyces cerevisiae S288C.

Annotated activities:
- HMO1 has DNA binding, bending [PMID 25063301]
- HMO1 has double-stranded DNA binding [PMID 16533046]
- HMO1 has four-way junction DNA binding [PMID 15507436]
- HMO1 acts in chromosome condensation [PMID 27030801]
- HMO1 acts in transcriptional start site selection at RNA polymerase II promoter [PMID 18187511]
- HMO1 acts in chromosome organization [PMID 25063301]
- HMO1 acts in nucleophagy [PMID 31553911]
- HMO1 acts in rDNA chromatin condensation [PMID 31553911]
- HMO1 acts in regulation of ribosomal protein gene transcription by RNA polymerase II [PMID 18187511]
- HMO1 acts in regulation of transcription by RNA polymerase I [PMID 16612005]
- HMO1 acts in DNA topological change [PMID 31969709]
- HMO1 acts in chromatin remodeling [PMID 25063301]
Other statements:
- HMO1 (located in chromatin) [PMID 16612005]
- HMO1 (located in cytoplasm) [PMID 8969238]
- HMO1 (located in cytosol) [PMID 22932476]
- HMO1 (located in nucleolus) [PMID 12374750]
- HMO1 (located in nucleus) [PMID 22932476]
- HMO1 (located in rDNA heterochromatin) [PMID 18451108]
- HMO1 (part of small-subunit processome) [PMID 22553361]